acetoin catabolism protein AcoB (acoB, PA4151)

Organism: Pseudomonas aeruginosa PAO1
Location: Cytoplasmic
General function: carbon utilization, cellular catabolic process, metabolic process
Specific function: catalytic activity

Gene Ontology
Function: catalytic activity
Process: carbon utilization; cellular catabolic process; metabolic process